Pathway figure: Estrogen synthesis and aromatase promoter II use in the ovary
Paper: Aromatase expression and regulation in breast and endometrial cancer. Hong Zhao, et al. J Mol Endocrinol. ;57(1):R19-R33. PMC5519084, F3
Possible Homo sapiens genes, matched automatically to the figure's text: CYP17A1, CYP19A1, CGA, LHB, CYP11A1, PRKAR2B, FSHB, PRKACA, PRKAR2A, PRKAR1B, SF1, PRKACB, PRKAR1A, PRKACG, STAR

Caption: Estrogen synthesis and aromatase promoter II use in the ovary. (A) Gonadotropins (FSH and LH) from the pituitary induce estrogen production in ovary. Progesterone is synthesized from cholesterol via the steroidogenic acute regulatory protein (STAR), the cholesterol side-chain cleavage enzyme (P450scc) and 3β-hydroxysteroid dehydrogenase (3β-HSD) in both theca and granulosa cells and is converted to androstenedione via steroid 17α-hydroxylase/17, 20 lyase (P450c17) only in theca cells. Theca cell androstenedione is transported into granulosa cells, where it is converted to estrogen by aromatase (P450arom) and 17β-hydroxysteroid dehydrogenase (17β-HSD). (B) FSH induces aromatase expression via a PKA/cAMP-dependent pathway in ovarian granulosa cells via promoter II. SF-1 mediates this action of FSH.
